A mathematical model (Mus musculus)

Compartments: cell (size 1) GO:0005623

Species
- D: symbol D_1; initial 0; UniProt Q9JKW8; UniProt P25322 Ccnd1
- E: symbol E_1; initial 0; UniProt P97377 Cdk2; UniProt Q61457 Ccne1
- RS: symbol RS_1; initial 0; UniProt Q61501 E2f1
- R: symbol R_1; initial 0; UniProt P13405 Rb1
- X: symbol X_1; initial 0
- theta: symbol theta_1; initial 0; UniProt Q61501 E2f1

Reactions
1. E2F degradation via cell cycle progression: theta => (nothing)
   modifiers: theta, X (raises the rate)
   rate = cell * dtheta_1 * X_1 / (qtheta_1 + X_1) * theta_1
2. cyclinD synthesis: (nothing) => D
   rate = cell * aD_1 * GF_1 / (k1_1^(-1) + GF_1)
3. pRB/E2F complex dissociation via cyclin D: RS => theta
   modifiers: RS, D (raises the rate)
   rate = cell * pD_1 * RS_1 * D_1 / (qD_1 + RS_1 + D_1)
4. cell cycle progression go: (nothing) => X
   modifiers: E (raises the rate), theta (raises the rate), X
   rate = cell * (aX_1 * E_1 + f_1 * theta_1 + g_1 * X_1^2 * E_1)
5. cell cycle progression slow: X => (nothing)
   modifier: X
   rate = cell * dX_1 * X_1
6. cyclinD degradation: D => (nothing)
   modifiers: D, E (raises the rate)
   rate = cell * dD_1 * E_1 * D_1
7. cyclinE degradation: E => (nothing)
   modifiers: X (raises the rate), E
   rate = cell * dE_1 * X_1 * E_1
8. cyclinE synthesis: (nothing) => E
   modifier: theta (raises the rate)
   rate = cell * aE_1 * (GF_1 / (k2_1^(-1) + GF_1) + aF_1 * theta_1)
9. pRB/E2F complex dissociation via cyclin E: RS => theta
   modifiers: RS, E (raises the rate)
   rate = cell * pE_1 * RS_1 * E_1 / (qE_1 + RS_1 + E_1)
10. E2F synthesis: (nothing) => theta
   modifier: theta
   rate = cell * atheta_1 * (GF_1 / (k3_1^(-1) + GF_1) + fC_1_1 * theta_1)
11. pRB/E2F complex association: R + theta => RS
   rate = cell * Mass_Action_2_1(pS_1, R_1, theta_1)
12. pRB synthesis: (nothing) => R
   modifiers: RS, R, X
   rate = cell * pX_1 * (RT_1 - RS_1 - R_1) * X_1 / (qX_1 + RT_1 - RS_1 - R_1 + X_1)

Rules and equations
- Rb_phos = RT_1 - RS_1 - R_1

Functions
- Mass_Action_2_1(k1, S1, S2) = k1 * S1 * S2

Parameters
GF_1 (GF) = 6.3; RT_1 (RT) = 2.5; aD_1 (aD) = 0.4; aE_1 (aE) = 0.16; aF_1 (aF) = 0.9; aX_1 (aX) = 0.08; atheta_1 (atheta) = 0.05; dD_1 (dD) = 0.4; dE_1 (dE) = 0.2; dX_1 (dX) = 1.04; dtheta_1 (dtheta) = 0.12; fC_1_1 (fe) = 0.003
f_1 (f) = 0.35; g_1 (g) = 0.528; k1_1 (k1) = 0.05; k2_1 (k2) = 1000; k3_1 (k3) = 1.5; pD_1 (pD) = 0.48; pE_1 (pE) = 0.096; pS_1 (pS) = 0.6; pX_1 (pX) = 0.48; qD_1 (qD) = 0.6; qE_1 (qE) = 0.6; qX_1 (qX) = 0.8
qtheta_1 (qtheta) = 0.3

This is bai1 (SBML model, repository ICB-DCM/solverstudy).

Organism: Mus musculus